A biosynthetic gene cluster
Organism: Escherichia coli CFT073 (NCBI taxon 199310)
Biosynthetic class: other
Locus: AE014075.1, positions 1143727-1158748. Evidence linking the locus to the compound: Heterologous expression
Annotation: completeness complete, quality questionable.

Genes, in cluster order
- c1186 (AAN79648.1; 409 aa, - strand): Putative beta-ketoacyl-ACP synthase. predicted role: biosynthetic; domain order PKS_KS(Iterative-KS)
- c1187 (AAN79649.1; 243 aa, - strand): 3-oxoacyl-[acyl-carrier protein] reductase. predicted role: biosynthetic, additional; domain order PKS_KR; EC 1.1.1.100
- c1188 (AAN79650.1; 154 aa, - strand): Conserved hypothetical protein
- c1189 (AAN79651.1; 392 aa, - strand): Putative 3-oxoacyl-[ACP] synthase. predicted role: biosynthetic; domain order PKS_KS(Iterative-KS)
- c1190 (AAN79652.1; 194 aa, - strand): Conserved hypothetical protein
- c1191 (AAN79653.1; 772 aa, - strand): Conserved hypothetical protein
- c1192 (AAN79654.1; 201 aa, - strand): Conserved hypothetical protein
- c1193 (AAN79655.1; 140 aa, - strand): Hypothetical protein
- c1194 (AAN79656.1; 540 aa, - strand): Putative enzyme. predicted role: biosynthetic, additional; domains Glycos_transf_2
- c1195 (AAN79657.1; 40 aa, - strand): Hypothetical protein
- c1196 (AAN79658.1; 125 aa, - strand): Conserved hypothetical protein
- c1197 (AAN79659.1; 452 aa, - strand): Putative enzyme. predicted role: biosynthetic, additional; domain order AMP-binding
- c1198 (AAN79660.1; 194 aa, - strand): Conserved hypothetical protein
- c1199 (AAN79661.1; 83 aa, - strand): Putative acyl carrier protein. predicted role: biosynthetic, additional; domain order PP-binding
- c1200 (AAN79662.1; 85 aa, - strand): Putative acyl carrier protein. predicted role: biosynthetic, additional; domain order PP-binding
- c1201 (AAN79663.1; 279 aa, - strand): Putative phospholipid biosynthesis acyltransferase. predicted role: biosynthetic, additional
- c1202 (AAN79664.1; 248 aa, - strand): Conserved hypothetical protein
- c1203 (AAN79665.1; 352 aa, - strand): Putative O-methyltransferase. predicted role: biosynthetic, additional
- c1204 (AAN79666.1; 129 aa, - strand): Conserved hypothetical protein

References: PMID 25036635

This cluster makes APE Ec (MIBiG BGC0000836).

Compounds
- APE Ec: C21H22O3, 322.1569 Da; SMILES CC1=C(O)C=CC(/C=C/C=C/C=C/C=C/C=C/C=C/C(OC)=O)=C1; bioactivity: antioxidant